Organism: Homo sapiens
Source: CollecTRI2
Regulator class: candidate transcription cofactor
Content: signed links from curated resources and from text mining of abstracts (ExTRI2); counts in brackets are statements of an increase or a decrease

Activated targets (8):
- CEBPB (CCAAT enhancer binding protein beta): ExTRI2 (2 up, 0 down); PMID 31819484, 22011580
- IFIH1 (interferon induced with helicase C domain 1): ExTRI2 (2 up, 0 down); PMID 30341420
- IGKV1-27 (immunoglobulin kappa variable 1-27): ExTRI2; PMID 32377162
- IVL (involucrin): ExTRI2; PMID 32377162
- RIGI (RNA sensor RIG-I): ExTRI2 (2 up, 0 down); PMID 30341420
- TGM1 (transglutaminase 1): ExTRI2; PMID 32377162
- TNFAIP3 (TNF alpha induced protein 3): ExTRI2; PMID 32843955, 29881302
- VDAC1 (voltage dependent anion channel 1): ExTRI2; PMID 36440857

Repressed targets (16):
- IL6 (interleukin 6): ExTRI2 (0 up, 3 down); PMID 33364432, 36034412, 25648164
- TLR4 (toll like receptor 4): ExTRI2; PMID 29709475
- DCTN4 (dynactin subunit 4): ExTRI2; PMID 31804013
- RIPK1 (receptor interacting serine/threonine kinase 1): ExTRI2 (1 up, 1 down); PMID 29203883, 29930103
- PPARA (peroxisome proliferator activated receptor alpha): ExTRI2 (0 up, 2 down); PMID 23228856, 23464785
- RARG (retinoic acid receptor gamma): ExTRI2; PMID 19732752
- MYD88 (MYD88 innate immune signal transduction adaptor): ExTRI2; PMID 29709475
- RARA (retinoic acid receptor alpha): ExTRI2 (0 up, 2 down); PMID 19732752, 23464785
- TLR3 (toll like receptor 3): ExTRI2 (1 up, 1 down); PMID 30341420, 33542218
- LAP3 (leucine aminopeptidase 3): ExTRI2; PMID 27659348
- BCL2 (BCL2 apoptosis regulator): ExTRI2; PMID 31819484
- IL1B (interleukin 1 beta): ExTRI2 (0 up, 2 down); PMID 33364432, 36034412
- GPT (glutamic--pyruvic transaminase): ExTRI2; PMID 33364432
- IFNB1 (interferon beta 1): ExTRI2; PMID 21885437
- TNF (tumor necrosis factor): ExTRI2 (0 up, 3 down); PMID 33364432, 36034412, 30543901
- TLR2 (toll like receptor 2): ExTRI2; PMID 29709475

Targets with no sign in the literature, given a positive sign by the database's default rules (4):
- CSF3 (colony stimulating factor 3): ExTRI2; PMID 22011580
- NOS2 (nitric oxide synthase 2): ExTRI2; PMID 22011580
- S100A8 (S100 calcium binding protein A8): ExTRI2; PMID 22011580
- TP53 (tumor protein p53): ExTRI2; PMID 29058807

Regulator: TNIP1 (TNFAIP3 interacting protein 1)
